TADA2B: pathway-derived functional interactions
Reactome functional interaction network. Organism: Homo sapiens.

- TADA2B acts on and is inhibited (-) by [activation, inhibition] HDAC2, SNAI2.
- TADA2B is functionally linked, without direction, to [same complex] ATXN7, ATXN7L3, ENY2, KAT2A, SAP130, SGF29, SUPT20H, SUPT3H, SUPT7L, TADA1, TADA3, TAF10, TAF12, TAF5L, TAF6L, TAF9, TAF9B, TRRAP, USP22.
- TADA2B is functionally linked, without direction, to [same reaction] CARM1, CREBBP, EP300, POU4F1, PRMT1, SMARCA4, SP1, ZNF385A.
- TADA2B is inhibited by (-) [inhibition, same reaction] TP53.